A KEGG ortholog group

Diseases
- Nephronophthisis (H00537)
- Senior-Loken syndrome (H00538)

Functional classification
- KEGG Orthology (KO) > Brite Hierarchies > Protein families: signaling and cellular processes > Cilium and associated proteins
- Cilium and associated proteins > Primary cilia and associated proteins > Nephronophthisis-related proteins

Name of this ortholog: IQ calmodulin-binding motif-containing protein 1
KEGG ortholog K16774
Symbol: IQCB1, NPHP5

Genes in model organisms
- Homo sapiens (human): IQCB1
- Mus musculus (house mouse): Iqcb1
- Rattus norvegicus (rat): Iqcb1
- Danio rerio (zebrafish): iqcb1

References
- Schafer T et al. Genetic and physical interaction between the NPHP5 and NPHP6 gene products. Hum Mol Genet 17:3655-62 (2008) doi:10.1093/hmg/ddn260
- Otto EA et al. Nephrocystin-5, a ciliary IQ domain protein, is mutated in Senior-Loken syndrome and interacts with RPGR and calmodulin. Nat Genet 37:282-8 (2005) doi:10.1038/ng1520
- Sang L et al. Mapping the NPHP-JBTS-MKS protein network reveals ciliopathy disease genes and pathways. Cell 145:513-28 (2011) doi:10.1016/j.cell.2011.04.019
